# [Cytochrome c] methionine
KEGG compound C05205
Also called: [Cytochrome c] L-methionine

## Properties
Formula: C6H10N2O2SR2

## Reactions
S-Adenosyl-L-methionine + [Cytochrome c] methionine <=> S-Adenosyl-L-homocysteine + [Cytochrome c] S-methylmethionine (R04717, EC 2.1.1.123)

## Comment
Generic compound in reaction hierarchy

## Cross-references
PubChem: 7610
